L-ascorbate 6-phosphate (cpd40108) in ModelSEED biochemistry

formula C6H6O9P, charge -3; SMILES O=C1O[C@H]([C@@H](O)COP(=O)([O-])[O-])C([O-])=C1O; InChIKey KIENGQUGHPTFGC-JLAZNSOCSA-K

Synonyms: (2S)-2-[(2R)-4-hydroxy-3-oxido-5-oxo-2,5-dihydrofuran-2-yl]-2-hydroxyethyl phosphate; L-ascorbate-6-phosphate(3-)

ChEBI 61698

Formed in:
- L-Ascorbate [outside] + N(pros)-phospho-L-histidyl-[protein] [inside] <=> L-ascorbate 6-phosphate [inside] + L-histidyl-[protein] [inside] (rxn51546)
Consumed in:
- H2O + L-ascorbate 6-phosphate <=> 3-keto-L-gulonate-6-phosphate (rxn49849)